MNXR205268: reaction in the MetaNetX namespace

Reaction: prostaglandin-g2 = prostaglandin H2 + H2O
Not balanced or not checked.
Compounds:
- prostaglandin-g2 (MNXM1560470; vmhM:HC02217), C20H31O6, charge -1, SMILES CCCCC[C@@H](/C=C\[C@@H]1[C@@H](C/C=C/CCCC(=O)[O-])[C@@H]2C[C@H]1OO2)OO
- prostaglandin H2 (MNXM730289; chebi:57405), C20H31O5, charge -1, SMILES CCCCC[C@H](O)/C=C/[C@@H]1[C@@H](C/C=C\CCCC(=O)[O-])[C@@H]2C[C@H]1OO2
- H2O (WATER; mnx:WATER), H2O, charge 0, SMILES [H]O[H]

The same reaction in each source database:
- VMH HMR_1307: 2 h + prostaglandin-g2 => Water + prostaglandin H2(1-)
